ectoine synthase
Rhea reaction RHEA:17281

Enzyme classification: EC 4.2.1.108, ectoine synthase
Equation: (2S)-4-acetamido-2-aminobutanoate = L-ectoine + H2O
Left side:
- (2S)-4-acetamido-2-aminobutanoate [N4-acetyl-L-2,4-diaminobutyric acid zwitterion]: CHEBI:58929; formula C6H12N2O3, charge 0; SMILES CC(=O)NCC[C@H]([NH3+])C(=O)[O-]
Right side:
- L-ectoine [ectoine zwitterion]: CHEBI:58515; formula C6H10N2O2, charge 0; SMILES CC1=[NH+][C@H](C(=O)[O-])CCN1
- H2O [water]: CHEBI:15377; formula H2O, charge 0; SMILES O
Reaction SMILES (left to right): CC(=O)NCC[C@H]([NH3+])C(=O)[O-]>>CC1=[NH+][C@H](C(=O)[O-])CCN1.[H]O[H]
Status: approved, chemically balanced.
Gene Ontology function: GO:0033990 ectoine synthase activity
Cross-references: KEGG R06979; MetaCyc R103-RXN

Enzymes curated in Swiss-Prot (48 proteins, 48 organisms):
- Halomonas elongata (strain ATCC 33173 / DSM 2581 / NBRC 15536 / NCIMB 2198 / 1H9): ectC, L-ectoine synthase (O52251; experimental; PMID:9864317)
- Aliivibrio fischeri (strain ATCC 700601 / ES114) (Vibrio fischeri): ectC, L-ectoine synthase (Q5DYF2; by sequence model)
- Aliivibrio fischeri (strain MJ11) (Vibrio fischeri): ectC, L-ectoine synthase (B5EVR2; by sequence model)
- Alkalilimnicola ehrlichii (strain ATCC BAA-1101 / DSM 17681 / MLHE-1): ectC, L-ectoine synthase (Q0A9E8; by sequence model)
- Bordetella avium (strain 197N): ectC, L-ectoine synthase (Q2KY19; by sequence model)
- Bordetella bronchiseptica (strain ATCC BAA-588 / NCTC 13252 / RB50) (Alcaligenes bronchisepticus): ectC, L-ectoine synthase (Q7WHI9; by sequence model)
- Bordetella parapertussis (strain 12822 / ATCC BAA-587 / NCTC 13253): ectC, L-ectoine synthase (Q7W978; by sequence model)
- Bordetella petrii (strain ATCC BAA-461 / DSM 12804 / CCUG 43448 / CIP 107267 / Se-1111R): ectC, L-ectoine synthase (A9IJZ8; by sequence model)
- Bradyrhizobium diazoefficiens (strain JCM 10833 / BCRC 13528 / IAM 13628 / NBRC 14792 / USDA 110): ectC, L-ectoine synthase (Q89TD1; by sequence model)
- Chromohalobacter israelensis (strain ATCC BAA-138 / DSM 3043 / CIP 106854 / NCIMB 13768 / 1H11) (Chromohalobacter salexigens): ectC, L-ectoine synthase (Q9ZEU6)
- Desulfatibacillum aliphaticivorans: ectC, L-ectoine synthase (B8F9C9; by sequence model)
- Desulfosudis oleivorans (strain DSM 6200 / JCM 39069 / Hxd3) (Desulfococcus oleovorans): ectC, L-ectoine synthase (A8ZWG2; by sequence model)
- Hahella chejuensis (strain KCTC 2396): ectC, L-ectoine synthase (Q2SLV8; by sequence model)
- Halalkalibacterium halodurans (strain ATCC BAA-125 / DSM 18197 / FERM 7344 / JCM 9153 / C-125) (Bacillus halodurans): ectC, L-ectoine synthase (Q9KED5; by sequence model)
- Hyphomonas neptunium (strain ATCC 15444): ectC, L-ectoine synthase (Q0C1P4; by sequence model)
- Marinococcus halophilus: ectC, L-ectoine synthase (O06061)
- Marinomonas sp. (strain MWYL1): ectC, L-ectoine synthase (A6VUG0; by sequence model)
- Mycobacterium sp. (strain KMS): ectC, L-ectoine synthase (A1UKU2; by sequence model)
- Mycobacterium sp. (strain MCS): ectC, L-ectoine synthase (Q1B487; by sequence model)
- Mycobacteroides abscessus (strain ATCC 19977 / DSM 44196 / CCUG 20993 / CIP 104536 / JCM 13569 / NCTC 13031 / TMC 1543 / L948) (Mycobacterium abscessus): ectC, L-ectoine synthase (B1MAS5; by sequence model)
- Mycolicibacterium gilvum (strain PYR-GCK) (Mycobacterium gilvum (strain PYR-GCK)): ectC, L-ectoine synthase (A4TEW9; by sequence model)
- Mycolicibacterium vanbaalenii (strain DSM 7251 / JCM 13017 / BCRC 16820 / KCTC 9966 / NRRL B-24157 / PYR-1) (Mycobacterium vanbaalenii): ectC, L-ectoine synthase (A1TFU3; by sequence model)
- Nitrosococcus oceani (strain ATCC 19707 / BCRC 17464 / JCM 30415 / NCIMB 11848 / C-107): ectC, L-ectoine synthase (Q3JCB0; by sequence model)
- Nocardia farcinica (strain IFM 10152): ectC, L-ectoine synthase (Q5YW76; by sequence model)
- Oceanobacillus iheyensis (strain DSM 14371 / CIP 107618 / JCM 11309 / KCTC 3954 / HTE831): ectC, L-ectoine synthase (Q8ESU7; by sequence model)
- Phenylobacterium zucineum (strain HLK1): ectC, L-ectoine synthase (B4R981; by sequence model)
- Rhodococcus erythropolis (strain PR4 / NBRC 100887): ectC, L-ectoine synthase (C1A1L0; by sequence model)
- Rhodococcus jostii (strain RHA1): ectC, L-ectoine synthase (Q0SH55; by sequence model)
- Rhodococcus opacus (strain B4): ectC, L-ectoine synthase (C1AVJ6; by sequence model)
- Saccharophagus degradans (strain 2-40 / ATCC 43961 / DSM 17024): ectC, L-ectoine synthase (Q21LH6; by sequence model)
- Saccharopolyspora erythraea (strain ATCC 11635 / DSM 40517 / JCM 4748 / NBRC 13426 / NCIMB 8594 / NRRL 2338): ectC, L-ectoine synthase (A4F710; by sequence model)
- Shouchella clausii (strain KSM-K16) (Alkalihalobacillus clausii): ectC, L-ectoine synthase (Q5WL77; by sequence model)
- Sphingopyxis alaskensis (strain DSM 13593 / LMG 18877 / RB2256) (Sphingomonas alaskensis): ectC, L-ectoine synthase (Q1GNW6; by sequence model)
- Sporosarcina pasteurii (Bacillus pasteurii): ectC, L-ectoine synthase (Q9AP33)
- Streptomyces anulatus (Streptomyces chrysomallus): ectC, L-ectoine synthase (Q6QUY8)
- Streptomyces avermitilis (strain ATCC 31267 / DSM 46492 / JCM 5070 / NBRC 14893 / NCIMB 12804 / NRRL 8165 / MA-4680): ectC, L-ectoine synthase (Q829L5; by sequence model)
- Streptomyces coelicolor (strain ATCC BAA-471 / A3(2) / M145): ectC, L-ectoine synthase (Q93RW0; by sequence model)
- Streptomyces griseus subsp. griseus (strain JCM 4626 / CBS 651.72 / NBRC 13350 / KCC S-0626 / ISP 5235): ectC, L-ectoine synthase (B1W1R5; by sequence model)
- Teredinibacter turnerae (strain ATCC 39867 / T7901): ectC, L-ectoine synthase (C5BQN7; by sequence model)
- Thermobifida fusca (strain YX): ectC, L-ectoine synthase (Q47T77; by sequence model)
- Vibrio atlanticus (strain LGP32) (Vibrio splendidus (strain Mel32)): ectC, L-ectoine synthase (B7VQ39; by sequence model)
- Vibrio campbellii (strain ATCC BAA-1116): ectC, L-ectoine synthase (A7MVY7; by sequence model)
- Vibrio cholerae serotype O1 (strain ATCC 39315 / El Tor Inaba N16961): ectC, L-ectoine synthase (Q9KLC3; by sequence model)
- Vibrio cholerae serotype O1 (strain ATCC 39541 / Classical Ogawa 395 / O395): ectC, L-ectoine synthase (A5F0H9; by sequence model)
- Vibrio cholerae serotype O1 (strain M66-2): ectC, L-ectoine synthase (C3LW87; by sequence model)
- Vibrio parahaemolyticus serotype O3:K6 (strain RIMD 2210633): ectC, L-ectoine synthase (Q87NZ8; by sequence model)
- Virgibacillus pantothenticus: ectC, L-ectoine synthase (Q6PR31; by sequence model)
- Wolinella succinogenes (strain ATCC 29543 / DSM 1740 / CCUG 13145 / JCM 31913 / LMG 7466 / NCTC 11488 / FDC 602W) (Vibrio succinogenes): ectC, L-ectoine synthase (Q7MS24; by sequence model)

Literature: PMID:11823218, PMID:9141677, PMID:9864317
